Organism: Homo sapiens

Receptors in cell-cell communication lists:
- ERBB3 (Receptor tyrosine-protein kinase erbB-3): listed by Cellinker (via LIANA)

Ligand: IFNAR2
Protein name: Interferon alpha/beta receptor 2